Regulon: Zur regulon
Species: Erwinia amylovora ATCC 49946
Database: RegPrecise 3
Biological process: Zinc homeostasis
Effector: Zinc ion, (Zn2+)
Regulator family: FUR
Regulator locus tag: EAM_0267
Regulog: Zur - Enterobacteriales
Regulator type: Transcription factor
Regulation mode: repressor
Size: 5 genes in 3 operons
Method: comparative genomics reconstruction; positions are relative to the first gene's start codon

Regulated operons:
Operon znuC-znuB
  Site: ATTTTGTGATATTATAACATTTG at -48 (score 6.1)
  znuC (EAM_2001): high-affinity zinc ABC transporter, ATP-binding protein
  znuB (EAM_2002): high-affinity zinc ABC transporter, membrane component
Operon rpmE2-rpmJ2
  Site: TTTTGGTTATATTATAACATATC at -36 (score 6)
  rpmE2 (EAM_1015): 50S ribosomal protein L31 paralog
  rpmJ2 (EAM_1014): 50S ribosomal protein L36 paralog
Operon znuA
  Site: CAAATGTTATAATATCACAAAAT at -52 (score 5.9)
  znuA (EAM_2000): high-affinity zinc ABC transporter, substrate-binding protein
